Relations of Homo sapiens KPNA1 in Comparative Toxicogenomics Database, through Pathway Commons
This database curates links between chemicals and genes. Its gene-to-gene pairs are inferred by rule, often only because both genes are linked to the same chemical, so the cited papers may not show a direct effect.

KPNA1 has its expression controlled by NOG [PMID 27188386].
KPNA1 has its state changed by OGA.
KPNA1 is affected by 2,2',4,4'-Tetrabromodiphenyl ether [PMID 31675489]; 2,4,6-tribromophenol [PMID 31675489]; 3,3',5,5'-tetrabromobisphenol A [PMID 31675489]; 4,4'-sulfonyldiphenol [PMID 31945527]; Arsenic [PMID 25304211]; CGP 52608 [PMID 28238834]; FR900359 [PMID 37730182]; Resveratrol [PMID 23557933]; Selenium [PMID 19244175]; Vitamin E [PMID 19244175]; aflatoxin B1 [PMID 30157460]; all-trans-retinoic acid [PMID 18614847]; benzene [PMID 15929907]; benzo[a]pyrene diol epoxide I [PMID 19150397]; bisphenol A [PMID 31675489]; butanal [PMID 26079696]; calcitriol [PMID 16847355, 18614847]; carbamazepine [PMID 25979313]; dorsomorphin [PMID 27188386]; enzyme inhibitor [PMID 23301498]; ethyl methanesulfonate [PMID 23649840]; formaldehyde [PMID 23649840]; ivermectin [PMID 32959892]; methyl methanesulfonate [PMID 23649840]; paracetamol [PMID 21420995].
KPNA1 is affected by phenylmercury acetate [PMID 26272509, 27188386]; piroxicam [PMID 21858171]; silicon dioxide [PMID 25351596]; temozolomide [PMID 31758290]; valproic acid [PMID 21427059, 23179753, 25979313, 27188386, 28001369].
KPNA1 is in a complex with RORA.